Dichloroacetyl chloride <=> Dichloroacetate
KEGG reaction R07103

Equation
Dichloroacetyl chloride <=> Dichloroacetate

Compounds
  Dichloroacetate (C11149, C2H2Cl2O2)
  Dichloroacetyl chloride (C14867, C2HCl3O)

Substrate-product pairs
  Dichloroacetate / Dichloroacetyl chloride (RC01743)

Pathways
  Metabolism of xenobiotics by cytochrome P450 (map00980)

Comment
  unclear reaction
